Category: Delta-EF1/ZFH-1 C2H2-type zinc-finger
Organism: Homo sapiens
Source: UniProt family, family

Members (2):
ZEB1, ZEB2